Iron-sulfur cluster biosynthesis in Acinetobacter baumannii (strain SDF)

Class: Cofactor biosynthesis

Member: Cysteine desulfurase IscS, gene iscS (ABSDF1853), UniProt B0VNW2, EC 2.8.1.7
  (sulfur carrier)-H + L-cysteine = (sulfur carrier)-SH + L-alanine [RHEA:43892]
  Cofactors: pyridoxal 5'-phosphate
  Location: Cytoplasm
  Evidence for the pathway: by sequence model
